MNXR201913: reaction in the MetaNetX namespace

Reaction: D-lysine (MNXM1364269) [side 1] + L-ornithine (MNXM741175) [side 2] = D-lysine (MNXM1364269) [side 2] + L-ornithine (MNXM741175) [side 1]
Mass and charge balanced. Transport between compartments.
Compounds:
- D-lysine (MNXM1364269; chebi:32557), C6H15N2O2, charge 1, SMILES [NH3+]CCCC[C@@H]([NH3+])C(=O)[O-]
- L-ornithine (MNXM741175; chebi:46911), C5H13N2O2, charge 1, SMILES [NH3+]CCC[C@H]([NH3+])C(=O)[O-]

The same reaction in each source database:
- Rhea 73483: D-lysine(in) + L-ornithine(out) = D-lysine(out) + L-ornithine(in)
